One subsystem of OptFlux repository model iBif452, a genome-scale metabolic model of an organism that the file does not name: 18 reactions and 16 genes.

reaction | equation | compartment | EC | gene rule | PMID
phenylalanine transaminase | 2-Oxoglutarate_C5H6O5 + L-Phenylalanine_C9H11NO2 <-> L-Glutamate_C5H9NO4 + Phenylpyruvate_C9H8O3 | cytosol | - | BIFADO_00411 and BIFADO_02243 | - Closed in the default model.
tyrosine transaminase | 2-Oxoglutarate_C5H6O5 + L-Tyrosine_C9H11NO3 <-> L-Glutamate_C5H9NO4 + 3-(4-Hydroxyphenyl)pyruvate_C9H8O4 | cytosol | 2.6.1.1, 2.6.1.5, 2.6.1.57 | BIFADO_00411 and BIFADO_02243 | -
phenylalanine dehydrogenase | H2O_H2O + NAD+_C21H27N7O14P2 + L-Phenylalanine_C9H11NO2 <-> H+ + Ammonium_H3N + NADH_C21H29N7O14P2 + Phenylpyruvate_C9H8O3 | cytosol | - | BIFADO_00411 and BIFADO_02243 | -
tryptophan synthase (indoleglycerol phosphate) | L-Serine_C3H7NO3 + C'-(3-Indolyl)-glycerol 3-phosphate_C11H12NO6P -> H2O_H2O + Glyceraldehyde 3-phosphate_C3H7O6P + L-Tryptophan_C11H12N2O2 | cytosol | 4.2.1.20 | BIFADO_01209 and BIFADO_01210 | -
3-deoxy-D-arabino-heptulosonate 7-phosphate synthetase | H2O_H2O + Phosphoenolpyruvate_C3H5O6P + D-Erythrose 4-phosphate_C4H9O7P -> Phosphate_H3O4P + 2-Dehydro-3-deoxy-D-arabino-heptonate 7-phosphate_C7H13O10P | cytosol | 2.5.1.54 | BIFADO_00511 and BIFADO_00512 | -
3-dehydroquinate synthase | 2-Dehydro-3-deoxy-D-arabino-heptonate 7-phosphate_C7H13O10P -> Phosphate_H3O4P + 3-Dehydroquinate_C7H10O6 | cytosol | 4.2.3.4 | BIFADO_01309 | -
3-dehydroquinate dehydratase, irreversible | 3-Dehydroquinate_C7H10O6 -> H2O_H2O + 3-Dehydroshikimate_C7H8O5 | cytosol | 4.2.1.10 | BIFADO_01308 | -
shikimate dehydrogenase | H+ + NADPH_C21H30N7O17P3 + 3-Dehydroshikimate_C7H8O5 <-> NADP+_C21H28N7O17P3 + Shikimate_C7H10O5 | cytosol | 1.1.1.25 | BIFADO_01145 | -
shikimate kinase | ATP_C10H16N5O13P3 + Shikimate_C7H10O5 -> ADP_C10H15N5O10P2 + H+ + Shikimate 5-phosphate_C7H11O8P | cytosol | 2.7.1.71 | BIFADO_01309 | -
3-phosphoshikimate 1-carboxyvinyltransferase | Phosphoenolpyruvate_C3H5O6P + Shikimate 5-phosphate_C7H11O8P <-> Phosphate_H3O4P + 5-O-(1-Carboxyvinyl)-3-phosphoshikimate_C10H13O10P | cytosol | 2.5.1.19 | BIFADO_01332 | -
chorismate synthase | 5-O-(1-Carboxyvinyl)-3-phosphoshikimate_C10H13O10P -> Phosphate_H3O4P + chorismate_C10H10O6 | cytosol | 4.2.3.5 | BIFADO_01310 | -
anthranilate synthase | L-Glutamine_C5H10N2O3 + chorismate_C10H10O6 -> H+ + Pyruvate_C3H4O3 + L-Glutamate_C5H9NO4 + Anthranilate_C7H6NO2 | cytosol | 4.1.3.27 | BIFADO_01211 | -
anthranilate phosphoribosyltransferase | 5-Phospho-alpha-D-ribose 1-diphosphate_C5H13O14P3 + Anthranilate_C7H6NO2 -> Diphosphate_H4O7P2 + N-(5-Phospho-D-ribosyl)anthranilate_C12H13NO9P | cytosol | 2.4.2.18 | BIFADO_02110 | -
chorismate mutase | chorismate_C10H10O6 -> Prephenate_C10H10O6 | cytosol | 5.4.99.5 | BIFADO_01691 and BIFADO_02166 | -
prephenate dehydrogenase | NAD+_C21H27N7O14P2 + Prephenate_C10H10O6 -> CO2_CO2 + NADH_C21H29N7O14P2 + 3-(4-Hydroxyphenyl)pyruvate_C9H8O4 | cytosol | 1.3.1.12 | BIFADO_02165 | -
prephenate dehydratase | H+ + Prephenate_C10H10O6 -> H2O_H2O + CO2_CO2 + Phenylpyruvate_C9H8O3 | cytosol | 4.2.1.51 | BIFADO_02166 | -
tryptophan synthase (indoleglycerol phosphate) | C'-(3-Indolyl)-glycerol 3-phosphate_C11H12NO6P -> Glyceraldehyde 3-phosphate_C3H7O6P + Indole_C8H7N | cytosol | 4.2.1.20 | BIFADO_01209 and BIFADO_01210 | -
tryptophan synthase (indole) | L-Serine_C3H7NO3 + Indole_C8H7N -> H2O_H2O + L-Tryptophan_C11H12N2O2 | cytosol | 4.2.1.20 | BIFADO_01209 and BIFADO_01210 | -

Subsystem: Tyrosine, Tryptophan, and Phenylalanine